Gut microbiota-derived metabolites in AAD
Targeting metabolism in aortic aneurysm and dissection: from basic research to clinical applications. Qi Wang, et al. Int J Biol Sci. 2023;19(12). PMC10411465, F2

Mechanisms of gut microbiota-derived metabolites in AAD. Molecular pathways and host receptors that link gut microbiota-derived metabolites with AAD and cellular phenotypes, mainly including TMAO, SCFA, BA, and LPS. Abbreviations: VSMC, vascular smooth muscle cell; UDCA, ursodeoxycholic acid; TUDCA, tauroursodeoxycholic acid; BA, bile acid; SCFA, short-chain fatty acid; ER, endoplasmic reticulum; NRF2, nuclear factor erythroid 2; TMA, trimethylamine; TMAO, trimethylamine N-oxide; FMO3, flavin lpscontaining monooxygenase 3; LPS, lipopolysaccharide; ROS, reactive oxygen species; IL-6, interleukin-6; IL-1β, interleukin-1β; iNOS, ; pro-BDNF, brain-derived neurotrophic factor precursor

Candidate Homo sapiens genes, from OCR of the figure and alias matching: CUTA, CUTC, FMO3
